Pathway figure: The JAK/STAT system in graft-versus-host disease
Paper: Insights into the role of the JAK/STAT signaling pathway in graft-versus-host disease. Ramzi Abboud, et al. Ther Adv Hematol. 2020;11:2040620720914489. PMC7268158, F2
Candidate Homo sapiens genes, from OCR of the figure and alias matching: FAS, CXCL11, CD4, HMGB1, JAK2, NLRP3, IFNG, CSF2RA, CSF2RB, CXCR3, FOXD3

Caption: The role of the JAK/STAT system in graft-versus-host disease. Top: Three step model of acute GVHD. Bottom: Arrows with flat heads represent inhibition of JAKs by itacitinib (orange), ruxolitinib (red), and baricitinib (green).
